Pathway figure: mTOR signaling pathway
Paper: mTOR, a new potential target for chronic pain and opioid-induced tolerance and hyperalgesia. Brianna Marie Lutz, et al. Mol Pain. 2015;11:32. PMC4455918, Fig. 1
Text mining of the figure suggests these Homo sapiens genes: MTOR, EIF4E, EIF4B

Caption: mTOR signaling pathway. Activated mTOR phosphorylates 4E-BP1/2 and S6K1/2. The phosphorylation of 4E-BP1/2 causes the release of eIF4E which is then free to combine with the translation initiation complex, resulting in increased protein translation. Phosphorylated S6K1 phosphorylates eIF4B and S6 which also lead to increased protein translation. 4E-BP1/2: eIF4E-binding protein1/2. 40S: an eukaryotic small ribosomal subunit. 60S: an eukaryotic large ribosomal subunit. eIF4E/B/G/A: eukaryotic translation initiation factor 4E/4B/4G/4A. mTOR: mammalian target of rapamycin. p: phosphorylated. S6K1/2, p70 ribosomal S6 Kinase 1/2
